5-((3-cyclobutyl-2,3,4,5-tetrahydro-1H-3-benzazepin-7-yl)oxy)-N-methyl-2-pyrazinecarboxamide
organism not stated, Comparative Toxicogenomics Database, MeSH C519816

Interactions in context:
- 5-((3-cyclobutyl-2,3,4,5-tetrahydro-1H-3-benzazepin-7-yl)oxy)-N-methyl-2-pyrazinecarboxamide binds to and results in decreased activity of HRH3 protein (PMID 18762914)
